Candidate Homo sapiens genes, from OCR of the figure and alias matching: LTF, LTA, LTB, LIF

Caption: Arachidonic acid and linoleic acid metabolism signaling pathways. (A) The 17 compounds that were matched in Metlin database are annotated (filled black circles) in the arachidonic acid pathway. (B) The 4 compounds that were matched in Metlin database are annotated (filled black circles) in the linoleic acid metabolism signaling pathway.
Paper: Metabolomics analysis reveals an effect of homocysteine on arachidonic acid and linoleic acid metabolism pathway. Bin Li, et al. Mol Med Rep. 2018 May;17(5):6261-6268. PMC5928601, F3
Pathway figure: Arachidonic acid and linoleic acid metabolism signaling pathways
